# 3beta-Fluoro-5beta-pregnan-20-one
KEGG compound C14981

[Properties]
- Formula: C21H33FO
- Exact mass: 320.2515
- Mol weight: 320.4845

[Cross-references]
- PubChem: 17395979
- ChEBI: 79505
- NIKKAJI: J2.791.432B
